Organism: Leptothrix cholodnii (strain ATCC 51168 / LMG 8142 / SP-6) (Leptothrix discophora (strain SP-6))

Sub-pathway: 5-aminolevulinate from L-glutamyl-tRNA(Glu)
Step 2 of 2: Glutamate-1-semialdehyde 2,1-aminomutase, gene hemL (Lcho_3974), UniProt B1Y8G2, EC 5.4.3.8
  (S)-4-amino-5-oxopentanoate = 5-aminolevulinate [RHEA:14265]
  Cofactors: pyridoxal 5'-phosphate
  Location: Cytoplasm
  Evidence for the pathway: by sequence model

Pathway: protoporphyrin-IX biosynthesis (porphyrin-containing compound metabolism) in Leptothrix cholodnii (strain ATCC 51168 / LMG 8142 / SP-6) (Leptothrix discophora (strain SP-6)).
